COX12 (SGD:S000004028)
Organism: Saccharomyces cerevisiae S288C
Type: Gene Ontology causal activity model

Annotated activities:
- COX12 acts in mitochondrial respiratory chain complex IV assembly [mutant phenotype: PMID 1331058]
Other statements:
- COX12 (contributes to cytochrome-c oxidase activity) [direct assay: PMID 1331058]
- COX12 (located in mitochondrial intermembrane space) [direct assay: PMID 22984289]
- COX12 (located in mitochondrion) [high throughput direct assay: PMID 24769239]
- COX12 (part of respiratory chain complex IV) [direct assay: PMID 1331058]